MNXR119624: reaction in the MetaNetX namespace

Reaction: aldehydo-octose 8-phosphate (MNXM148039) = D-erythro-D-gluco-octose 8-phosphate (MNXM148180)
Mass and charge balanced.
Compounds:
- aldehydo-octose 8-phosphate (MNXM148039; metacycM:CPD-17015), C8H15O11P, charge -2, SMILES O=C[C@H](O)[C@@H](O)[C@H](O)[C@H](O)[C@H](O)[C@H](O)COP(=O)([O-])[O-]
- D-erythro-D-gluco-octose 8-phosphate (MNXM148180; metacycM:CPD-17016), C8H15O11P, charge -2, SMILES O=P([O-])([O-])OC[C@@H](O)[C@@H](O)C1O[C@H](O)[C@H](O)[C@@H](O)[C@@H]1O

The same reaction in each source database:
- MetaCyc RXN-15792: aldehydo-octose 8-phosphate <=> D-erythro-D-gluco-octose 8-phosphate
- ModelSEED rxn44934: aldehydo-octose 8-phosphate = D-erythro-D-gluco-octose 8-phosphate
